ZNF280D: pathway-derived functional interactions
Reactome functional interaction network. Organism: Homo sapiens.

ZNF280D is acted on by [expression control] CEBPB, E2F6, EP300, FOS, JUN, JUND, MAX, MYC, SMARCC1, STAT1, USF2.